Biosynthesis pathway for limonene production in plants and the yeast Y
Engineering the oleaginous yeast Yarrowia lipolytica to produce limonene from waste cooking oil. Yaru Pang, et al. Biotechnol Biofuels. 2019;12:241. PMC6781337, F1

Biosynthesis pathway for limonene production in plants and the yeast Y. lipolytica. Limonene is biosynthesized from the precursor GPP by enzymatic biotransformation with d- or l-limonene synthetase. IPP and DMAPP are converted to GPP in both plant and Y. lipolytica. a Biosynthesis pathway for limonene production in plants. Plants produce GPP via the methylerythritol phosphate pathway from pyruvate and glyceraldehyde-3-phosphate. b Biosynthesis pathway for limonene production in Y. lipolytica. Yeast rely on the mevalonate pathway to produce GPP from acetyl-CoA. Since LS is not present in Y. lipolytica to construct a complete limonene pathway in Y. lipolytica, two heterologous genes encoding d-limonene synthase (dLS, from C. limon) and l-limonene synthase gene (lLS, from M. spicata) were introduced (shown in red). And downstream metabolic pathways of limonene may lie in yeast (shown in blue). The endogenous MVA pathway enzymes (purple) that were overexpressed in the engineered Y. lipolytica strains. Enzymes involved in the MEP pathway in plants and in the MVA pathway in Y. lipolytica are shown in parentheses. Homologous enzymes found in Y. lipolytica are shown in purple. DXPS DXP synthase, DXPRI DXP-reductoisomerase, MEPCT MEP cytidylyltransferase, CDP-MEK CDP-ME kinase, MECDPS MECDP-synthase, HMBPPS (E)-4-hydroxy-3-methylbut-2-enyl-diphosphate synthase, HMBPPR HMBPP reductase, IPPDI isopentenyl-diphosphate delta-isomerase, GPPS geranyl-diphosphate synthase, lLS l-limonene synthase, dLS d-limonene synthase, ACOAAT1 acetyl-CoA C-acetyltransferase 1, ACOAAT2 acetyl-CoA C-acetyltransferase 2, HMGS hydroxymethylglutaryl-CoA synthase, HMGR hydroxymethylglutaryl-CoA reductase, MK mevalonate kinase, PMK phosphomevalonate kinase, PMVADO diphosphomevalonate decarboxylase, IPPDI isopentenyl-diphosphate delta-isomerase, GGPPS geranylgeranyl diphosphate synthase, type III, FPPS farnesyl diphosphate synthase
